A KEGG ortholog group

## Pathways
  Vitamin digestion and absorption (map04977)
  Cobalamin transport and metabolism (map04980)

## Diseases
  Transcobalamin II deficiency (H01190)

This ortholog is transcobalamin-2.
KEGG ortholog K14619
Symbol: TCN2

## Genes in model organisms
  Homo sapiens (human): TCN2
  Mus musculus (house mouse): Tcn2
  Rattus norvegicus (rat): Tcn2
  Danio rerio (zebrafish): tcn2

## Cross-references
  GO: 0031419

## References
  Platica O et al. The cDNA sequence and the deduced amino acid sequence of human transcobalamin II show homology with rat intrinsic factor and human transcobalamin I. J Biol Chem 266:7860-3 (1991) PMID:1708393
  Green R. Ins and outs of cellular cobalamin transport. Blood 115:1476-7 (2010) doi:10.1182/blood-2009-12-254037
